Recon3D flux-consistent model: Drug metabolism (part 5 of 7)
Organism: Homo sapiens
573 reactions and 55 genes.

- simvastatin dihydroxy acid form [cytosol] ⇌ simvastatin dihydroxy acid form [extracellular space]. efflux of simvastatin dihydroxy acid form into hepatic vein, no gene assigned. PMID 1971563. dogs are most comparable to humans for xenobiotic metabolism. In dogs, 7% of simvastatin ; 20% of simvastatin acid reached systemic circulation unchanged.
- ATP + simvastatin dihydroxy acid form → AMP + Diphosphate + simvastatin lactone form in the cytosol. conversion of open acid form to lactone form of simvastatin, no gene assigned. PMID 11950779. The glucuronidation pathway has been confirmed in human hepatocytes for hydroxy acid forms of simvastatin, atorvastatin & cerivastatin.
- simvastatin lactone form [cytosol] ⇌ simvastatin lactone form [endoplasmic reticulum]. SMVitr, no gene assigned.
- Oxygen + H+ + NADPH + simvastatin lactone form → H2O + NADP+ + 3',5'-dihydrodiol-simvastatin-lactone form in the endoplasmic reticulum. formation of 3,5-dihydrodoil simvastatin (EC 1.14.13.-, 1.14.14.1), encoded by CYP3A4 or CYP3A5 or CYP2C8 or CYP2D6. PMID 9321523. The 3,5-dihydrodiol Simvastatin, an inactive metabolite, has not been reported previously. This metabolite also has been identified upon incubation of Simvastatin with rat liver microsomal preparations (unpublished results). One water molecule added to substrate side for element balance.
- 3',5'-dihydrodiol-simvastatin-lactone form [endoplasmic reticulum] ⇌ 3',5'-dihydrodiol-simvastatin-lactone form [cytosol]. 35DSMVitr, no gene assigned.
- H2O [cytosol] + ATP [cytosol] + 3',5'-dihydrodiol-simvastatin-lactone form [cytosol] → H+ [cytosol] + ADP [cytosol] + Orthophosphate [cytosol] + 3',5'-dihydrodiol-simvastatin-lactone form [extracellular space]. efflux of 3,5-dihydrodiol-simvastatin-lactone form into bile, no gene assigned. PMID 19482594, 16321621, 15497697. Canalicular excretion of biliary constituents is the rate-limiting step of bile formation since biliary constituents are excreted against high concentration gradients into bile. ABC transporters on the canalicular membrane (facing bile) export drugs into the bile. Overlapping substrate specificities between the uptake transporters (OATP family) ; efflux transporters (MRP family) make the vectorial transport of organic anions highly efficient. Similar transport systems also are present in the intestine, renal tubules, ; endothelial cells of the brain capillaries. Further, ABCB1 has been shown t
- Oxygen + H+ + NADPH + simvastatin lactone form → H2O + NADP+ + 6'-beta-hydroxy simvastatin lactone in the endoplasmic reticulum. oxidation of simvastatin to 6-beta-hydroxy simvastatin (EC 1.14.13.-, 1.14.14.1), encoded by CYP3A4 or CYP3A5 or CYP2C8 or CYP2D6. PMID 9321523, 9804052, 1976071, 1971563, 15998357, 9217719, 16388406, 20962060. CYP3A4 exhibited higher affinity (> 3 fold) for Simvastatin than CYP3A5 (PMID: 9321523). Both the lactone ; acid forms of simvastatin ; its close structural analogue lovastatin markedly inhibited CYP2C8 activity (PMID: 15998357). CYP2D6 gene product may also metabolize simvastatin (PMID: 9217719). Additionally, bacterial CYP102A1 has been shown to produce human simvastatin ; lovastatin metabolites like 6beta-hydroxy ; 6-exomethylene metabolites (PMID: 20962060).
- 6'-beta-hydroxy simvastatin lactone → 3'-hydroxy-simvastatin-lactone form in the endoplasmic reticulum. acid catalyzed rearrangement of 6-beta-hydroxy-simvastatin to 3-hydroxy simvastatin (EC 1.14.13.-, 1.14.14.1), encoded by CYP3A4 or CYP3A5 or CYP2C8 or CYP2D6. PMID 9321523, 9804052, 1976071, 1971563, 15998357, 9217719, 16388406, 20962060. CYP3A4 exhibited higher affinity (> 3 fold) for Simvastatin than CYP3A5 (PMID: 9321523). Both the lactone ; acid forms of simvastatin ; its close structural analogue lovastatin markedly inhibited CYP2C8 activity (PMID: 15998357). CYP2D6 gene product may also metabolize simvastatin (PMID: 9217719). Additionally, bacterial CYP102A1 has been shown to produce human simvastatin ; lovastatin metabolites like 6beta-hydroxy ; 6-exomethylene metabolites (PMID: 20962060).
- 3'-hydroxy-simvastatin-lactone form [endoplasmic reticulum] ⇌ 3'-hydroxy-simvastatin-lactone form [cytosol]. 3HSMVitr, no gene assigned.
- H2O + 3'-hydroxy-simvastatin-lactone form → H+ + 3'-hydroxy-simvastatin-acid form in the cytosol. conversion of 3-hydroxy simvastatin lactone to acid form (EC 3.1.1.2), encoded by PON3. PMID 1976071, 9321523. this acid form of simvastatin has no inhibitory action on HMG-CoA reductase, but found in biliary secretion.
- H2O [cytosol] + ATP [cytosol] + 3'-hydroxy-simvastatin-acid form [cytosol] → H+ [cytosol] + ADP [cytosol] + Orthophosphate [cytosol] + 3'-hydroxy-simvastatin-acid form [extracellular space]. efflux of 3-hydroxy-simvastatin-acid form into bile, no gene assigned. PMID 19482594, 16321621, 15497697. Canalicular excretion of biliary constituents is the rate-limiting step of bile formation since biliary constituents are excreted against high concentration gradients into bile. ABC transporters on the canalicular membrane (facing bile) export drugs into the bile. Overlapping substrate specificities between the uptake transporters (OATP family) ; efflux transporters (MRP family) make the vectorial transport of organic anions highly efficient. Similar transport systems also are present in the intestine, renal tubules, ; endothelial cells of the brain capillaries. Further, ABCB1 has been shown t
- 6'-beta-hydroxy simvastatin lactone [endoplasmic reticulum] ⇌ 6'-beta-hydroxy simvastatin lactone [cytosol]. 6HSMVitr, no gene assigned.
- H2O + 6'-beta-hydroxy simvastatin lactone → H+ + 6'-beta-hydroxy simvastatin acid in the cytosol. conversion of 6-beta-hydroxy simvastatin lactone to acid form (EC 3.1.1.2), encoded by PON3. PMID 1976071, 9321523. biliary excretion of the acid forms of the simvastatin metabolites were observed. 6-beta-hydroxy simvastatin acid inhibits HMG-CoA reductase (50% inhibitory action of simvastatin dihydroxy form).
- H2O [cytosol] + ATP [cytosol] + 6'-beta-hydroxy simvastatin acid [cytosol] → H+ [cytosol] + ADP [cytosol] + Orthophosphate [cytosol] + 6'-beta-hydroxy simvastatin acid [extracellular space]. efflux of 6-beta-hydroxy simvastatin acid into bile, no gene assigned. PMID 19482594, 16321621, 15497697. Canalicular excretion of biliary constituents is the rate-limiting step of bile formation since biliary constituents are excreted against high concentration gradients into bile. ABC transporters on the canalicular membrane (facing bile) export drugs into the bile. Overlapping substrate specificities between the uptake transporters (OATP family) ; efflux transporters (MRP family) make the vectorial transport of organic anions highly efficient. Similar transport systems also are present in the intestine, renal tubules, ; endothelial cells of the brain capillaries. Further, ABCB1 has been shown t
- Oxygen + H+ + NADPH + simvastatin lactone form → 2 H2O + NADP+ + 6'-exomethylene-simvastatin-lactone form in the endoplasmic reticulum. oxidation of simvastatin to 6-exomethylene lactone form (EC 1.14.13.-, 1.14.14.1), encoded by CYP3A4 or CYP3A5 or CYP2C8 or CYP2D6. PMID 9321523, 9804052, 1976071, 1971563, 15998357, 9217719, 16388406, 20962060. CYP3A4 exhibited higher affinity (> 3 fold) for Simvastatin than CYP3A5 (PMID: 9321523). Both the lactone ; acid forms of simvastatin ; its close structural analogue lovastatin markedly inhibited CYP2C8 activity (PMID: 15998357). CYP2D6 gene product may also metabolize simvastatin (PMID: 9217719). Additionally, bacterial CYP102A1 has been shown to produce human simvastatin ; lovastatin metabolites like 6beta-hydroxy ; 6-exomethylene metabolites (PMID: 20962060). One water molecule added to product side for element balance.
- 2 Oxygen + NADPH + 6'-exomethylene-simvastatin-lactone form → NADP+ + Hydrogen Peroxide + 6'-beta-carboxy-simvastatin-lactone form in the endoplasmic reticulum. oxidation of 6-exomethylene simvastatin to 6-beta-hydroxy carboxy simvastatin lactone form (EC 1.14.13.-, 1.14.14.1), encoded by CYP3A4 or CYP3A5 or CYP2C8 or CYP2D6. PMID 9321523, 9804052, 1976071, 1971563, 15998357, 9217719, 16388406, 20962060. CYP3A4 exhibited higher affinity (> 3 fold) for Simvastatin than CYP3A5 (PMID: 9321523). Both the lactone ; acid forms of simvastatin ; its close structural analogue lovastatin markedly inhibited CYP2C8 activity (PMID: 15998357). CYP2D6 gene product may also metabolize simvastatin (PMID: 9217719). Additionally, bacterial CYP102A1 has been shown to produce human simvastatin ; lovastatin metabolites like 6beta-hydroxy ; 6-exomethylene metabolites (PMID: 20962060). One oxygen to substrate, ; h2o2 & proton added to product sdie for element & charge balance.
- 6'-beta-carboxy-simvastatin-lactone form [cytosol] ⇌ 6'-beta-carboxy-simvastatin-lactone form [endoplasmic reticulum]. 6CSMVitr, no gene assigned.
- H2O + Oxygen + H+ + NADPH + 6'-exomethylene-simvastatin-lactone form → NADP+ + Hydrogen Peroxide + 6'-beta-hydroxy-methyl-simvastatin-lactone form in the endoplasmic reticulum. oxidation of 6-exomethylene simvastatin to 6-beta-hydroxy methyl simvastatin (EC 1.14.13.-, 1.14.14.1), encoded by CYP3A4 or CYP3A5 or CYP2C8 or CYP2D6. PMID 9321523, 9804052, 1976071, 1971563, 15998357, 9217719, 16388406, 20962060. CYP3A4 exhibited higher affinity (> 3 fold) for Simvastatin than CYP3A5 (PMID: 9321523). Both the lactone ; acid forms of simvastatin ; its close structural analogue lovastatin markedly inhibited CYP2C8 activity (PMID: 15998357). CYP2D6 gene product may also metabolize simvastatin (PMID: 9217719). Additionally, bacterial CYP102A1 has been shown to produce human simvastatin ; lovastatin metabolites like 6beta-hydroxy ; 6-exomethylene metabolites (PMID: 20962060). Water molecule to substrate side & h2o2 to product side added for element balance.
- 6'-beta-hydroxy-methyl-simvastatin-lactone form [cytosol] ⇌ 6'-beta-hydroxy-methyl-simvastatin-lactone form [endoplasmic reticulum]. 6HMSMVitr, no gene assigned.
- simvastatin dihydroxy acid form [cytosol] ⇌ simvastatin dihydroxy acid form [endoplasmic reticulum]. SMVACIDitr, no gene assigned.
- Uridine-5'-Diphosphate-Glucuronate + simvastatin dihydroxy acid form → Uridine Diphosphate + simvastatin-acyl-glucuronide in the endoplasmic reticulum. glucuronidation of the open acid form of simvastatin (EC 2.4.1.17), encoded by UGT1A1 or UGT1A3. PMID 11950779. The glucuronidation pathway has been confirmed in human hepatocytes for hydroxy acid forms of simvastatin, atorvastatin & cerivastatin.
- H2O + simvastatin-acyl-glucuronide → H+ + D-Glucuronate + simvastatin dihydroxy acid form in the endoplasmic reticulum. beta-glucuronidation of simvastatin-acyl-glucuronide to simvastatin dihydroxy acid form (EC 3.2.1.31), encoded by GUSB. PMID 11950779. The glucuronidation pathway has been confirmed in human hepatocytes for hydroxy acid forms of simvastatin, atorvastatin & cerivastatin. One proton added to product side for element ; charge balance.
- simvastatin-acyl-glucuronide → D-Glucuronate + simvastatin lactone form in the endoplasmic reticulum. spontaneous conversion of glucuronide to lactone form of simvastatin, no gene assigned. PMID 11950779. non-enzymatic transformtation. The glucuronidation pathway has been confirmed in human hepatocytes for hydroxy acid forms of simvastatin, atorvastatin & cerivastatin.
- H2O [cytosol] + ATP [cytosol] + rosuvastatin [cytosol] → H+ [cytosol] + ADP [cytosol] + Orthophosphate [cytosol] + rosuvastatin [extracellular space]. efflux of rosuvastatin by BCRP from the enterocytes into lumen, encoded by ABCG2. PMID 23140240. Rosuvastatin is a BCRP substrate.
- rosuvastatin [cytosol] ⇌ rosuvastatin [extracellular space]. exit of rosuvastatin into hepatic vein, no gene assigned. PMID 11256847, 14693307. after oral administration, 90% recovered in feces unchanged ; 10% in urine. Elimination of rosuvastatin appears to be primarily via the liver; nonrenal, assumed hepatic clearance represents >70% of total plasma clearance. Nonetheless, the HPLC metabolite profiles in excreta in this trial indicated that most of the rosuvastatin dose was excreted unchanged, suggesting that metabolism is a minor route of clearance. This agrees with the results of in vitro studies indicating that rosuvastatin is not metabolized by human hepatic microsomes ; is only slowly metabolized by human hepatocytes.
- rosuvastatin [cytosol] ⇌ rosuvastatin [endoplasmic reticulum]. RSVitr, no gene assigned.
- 2 Uridine-5'-Diphosphate-Glucuronate + rosuvastatin → 2 Uridine Diphosphate + rosuvastatin-glucuronide in the endoplasmic reticulum. glucuronidation of rosuvastatin in hepatocytes, no gene assigned. PMID 14693307, 11256847, 22108655. Metabolites of rosuvastatin were, however, present in the circulation in this trial, ; 2 metabolites of rosuvastatin were identified in excreta: rosuvastatin-5S-lactone ; N-desmethyl rosuvastatin. The pharmacokinetic variables of rosuvastatin-5S-lactonean inactive metabolite of rosuvastatinhave been assessed in previous trials of rosuvastatin. Glucuronidation is an important intermediate step in formation of lactone forms of the statins.
- rosuvastatin-glucuronide → 2 D-Glucuronate + rosuvastatin-5S-lactone in the endoplasmic reticulum. spontaneous conversion to rosuvastatin-5S-lactone in hepatocytes, no gene assigned. PMID 14693307, 11256847, 22108655, 11950779, 15801541. Metabolites of rosuvastatin were, however, present in the circulation in this trial, ; 2 metabolites of rosuvastatin were identified in excreta: rosuvastatin-5S-lactone ; N-desmethyl rosuvastatin. The pharmacokinetic variables of rosuvastatin-5S-lactonean inactive metabolite of rosuvastatinhave been assessed in previous trials of rosuvastatin. Glucuronidation is an important intermediate step in formation of lactone forms of the statins.
- rosuvastatin-5S-lactone [cytosol] ⇌ rosuvastatin-5S-lactone [endoplasmic reticulum]. RSVLACitr, no gene assigned.
- 2 H2O + rosuvastatin-glucuronide → 2 H+ + 2 D-Glucuronate + rosuvastatin in the endoplasmic reticulum. beta-glucuronidase of rosuvastatin-glucuronide in hepatocytes, no gene assigned. PMID 14693307, 11256847, 22108655, 11950779, 15801541. Metabolites of rosuvastatin were, however, present in the circulation in this trial, ; 2 metabolites of rosuvastatin were identified in excreta: rosuvastatin-5S-lactone ; N-desmethyl rosuvastatin. The pharmacokinetic variables of rosuvastatin-5S-lactonean inactive metabolite of rosuvastatinhave been assessed in previous trials of rosuvastatin. Glucuronidation is an important intermediate step in formation of lactone forms of the statins. 2 protons added to product side for element & charge balance.
- pravastatin → 3-alpha-iso-pravastatin in the cytosol. isomerization of pravastatin to 3-alpha-iso-pravastatin in hepatocytes, no gene assigned. PMID 9929499, 1680649, 11192473, 9804052. 70% of the radioactivity in pooled human urine samples was attributed to the parent drug (Singhvi et al., 1990). 3alpha-Iso-pravastatin ; 6-epi-pravastatin had the highest concentrations of all metabolites in urine (Everett et al., 1991). Non-CYP-dependent pathways for formation of the major pravastatin metabolite 3alpha-iso-pravastatin have been described.
- pravastatin → 6-epipravastatin in the cytosol. isomerization of pravastatin to 6-epi-pravastatin in hepatocytes, no gene assigned. PMID 9929499, 1680649, 11192473, 9804052. 70% of the radioactivity in pooled human urine samples was attributed to the parent drug (Singhvi et al., 1990). 3alpha-Iso-pravastatin ; 6-epi-pravastatin had the highest concentrations of all metabolites in urine (Everett et al., 1991). Non-CYP-dependent pathways for formation of the major pravastatin metabolite 3alpha-iso-pravastatin have been described.
- H2O [cytosol] + ATP [cytosol] + pravastatin [cytosol] → H+ [cytosol] + ADP [cytosol] + Orthophosphate [cytosol] + pravastatin [extracellular space]. pravastatin efflux into lumen for excretion into feces, encoded by ABCC2 or ABCG2. PMID 17177112. MRP2 is expressed in the apical (canalicular) membrane of hepatocytes, in the apical membrane of the proximal tubule of the kidney, ; in the apical membrane of enterocytes in the duodenum ; jejunum. MRP2 may thus reduce the gastrointestinal absorption ; facilitate the biliary ; renal excretion of its substrate drugs. MRP2. BCRP is also expressed in the small intestine, where it may reduce pravastatin absorption.
- H+ [extracellular space] + pravastatin [extracellular space] ⇌ H+ [cytosol] + pravastatin [cytosol]. uptake of pravastatin by enterocytes via proton coupled mechanism, no gene assigned. PMID 11192473, 1680649. a fraction of the intact drug passes through the small intestine at the proximal region, probably via a proton soupled carrier mediated transport, identity of the transport protein remains unknown.
- pravastatin [cytosol] ⇌ pravastatin [extracellular space]. pravastatin exit into portal blood, no gene assigned. PMID 11192473. transporter not identified, based on physiological evidence
- pravastatin [cytosol] ⇌ pravastatin [endoplasmic reticulum]. PVSitr, no gene assigned.
- 2 Oxygen + H+ + 2 NADPH + pravastatin → 2 H2O + 2 NADP+ + 3'-alpha,5'beta-dihydroxy-pravastatin / 3'-alpha5'beta6'beta-trihydroxy pravastatin in the endoplasmic reticulum. conversion of pravastatin to 3-alpha-5-beta-dihydroxy pravastatin in entercoytes (EC 1.14.13.-), encoded by CYP3A4. PMID 9929499, 1680649, 9804052, 11192473. CYP3A4 is involved in formation of hydroxy metabolites. Pravastatin yielded 12 different metabolites in urine, when administered orally. One proton added to the product side for element ; charge balancing.
- Oxygen + H+ + NADPH + pravastatin → H2O + NADP+ + 3'-S-hydroxy-pravastatin in the endoplasmic reticulum. oxidation of pravastatin to 3-hydroxy pravastatin in hepatocytes (EC 1.14.13.-, 1.14.13.30), encoded by CYP3A4 or (CYP4F3 or CYP4F2). PMID 9929499, 1680649, 9804052, 11192473. CYP3A4 is involved in formation of hydroxy metabolites. Pravastatin yielded 12 different metabolites in urine, when administered orally. Alternatively, omega oxidation of pravastatin yields the same product.
- Uridine-5'-Diphosphate-Glucuronate + pravastatin → H+ + Uridine Diphosphate + pravastatin glucuronide in the endoplasmic reticulum. glucuronidation of pravastatin in hepatocytes, no gene assigned. PMID 1680649, 11950779. glucuronidation has been described for simvastatin, atorvastatin & cerivastatin (PMID: 11950779). However, glucuronidated derivative of pravastatin has been detected in urine ; possible pathway proposed. One proton added to the product side for element ; charge balancing.
- pravastatin glucuronide [endoplasmic reticulum] ⇌ pravastatin glucuronide [cytosol]. PVSGLUCitr, no gene assigned.
- H2O [cytosol] + ATP [cytosol] + pravastatin glucuronide [cytosol] → H+ [cytosol] + ADP [cytosol] + Orthophosphate [cytosol] + pravastatin glucuronide [extracellular space]. efflux of pravastatin glucuronide into bile, encoded by ABCC2 or ABCG2 or ABCB11. PMID 16714062, 17177112. in contrast to the transporters for exit into hepatic vein not being identified, biliary transporters has been characterized. MRP2, BCRP & BSEP are involved in pravastatin & its metabolites transport into bile.
- pravastatin glucuronide [cytosol] ⇌ pravastatin glucuronide [extracellular space]. exit of pravastatin glucuronide into hepatic vein, no gene assigned. PMID 1680649, 11192473, 9804052, 16714062, 18563955. 12 different pravastatin metabolites has been detected in urine in case of humans, after oral administration of pravastatin. However, for this statin, both urine ; biliary excretion exists. Additionally, pravastatin undergoes extensive enterohepatic circulation, when exit is through biliary route.
- 2 Oxygen + 2 H+ + 2 NADPH + pravastatin → 2 NADP+ + Hydrogen Peroxide + triol metabolite of pravastatin in the endoplasmic reticulum. formation of triol metabolite of pravastatin in hepatocytes (EC 1.14.13.-), encoded by CYP3A4. PMID 9929499, 1680649, 9804052, 11192474. CYP3A4 is involved in formation of hydroxy metabolites. Pravastatin yielded 12 different metabolites in urine, when administered orally. H2o2 added to product side for element balancing.
- Oxygen + H+ + NADPH + triol metabolite of pravastatin → 2 H2O + NADP+ + 3-keto-5,6,-dihydroxy-pravastatin in the endoplasmic reticulum. oxidation of triol metabolite to 3-keto-5,6,-dihydroxy-pravastatin in hepatocytes (EC 1.14.13.-), encoded by CYP3A4. PMID 9929499, 1680649, 9804052, 11192474. CYP3A4 is involved in formation of hydroxy metabolites. Pravastatin yielded 12 different metabolites in urine, when administered orally. Two water molecules added to product side for element balancing.
- 3-keto-5,6,-dihydroxy-pravastatin [endoplasmic reticulum] ⇌ 3-keto-5,6,-dihydroxy-pravastatin [cytosol]. 56DHPVSitr, no gene assigned.
- H2O [cytosol] + ATP [cytosol] + 3-keto-5,6,-dihydroxy-pravastatin [cytosol] → H+ [cytosol] + ADP [cytosol] + Orthophosphate [cytosol] + 3-keto-5,6,-dihydroxy-pravastatin [extracellular space]. efflux of 3-keto-5,6,-dihydroxy-pravastatin into bile, encoded by ABCC2 or ABCG2 or ABCB11. PMID 16714062, 17177112. in contrast to the transporters for exit into hepatic vein not being identified, biliary transporters has been characterized. MRP2, BCRP & BSEP are involved in pravastatin & its metabolites transport into bile.
- 3-keto-5,6,-dihydroxy-pravastatin [cytosol] ⇌ 3-keto-5,6,-dihydroxy-pravastatin [extracellular space]. exit of 3-keto-5,6,-dihydroxy-pravastatin into hepatic vein, no gene assigned. PMID 1680649, 11192473, 9804052, 16714062, 18563955. 12 different pravastatin metabolites has been detected in urine in case of humans, after oral administration of pravastatin. However, for this statin, both urine ; biliary excretion exists. Additionally, pravastatin undergoes extensive enterohepatic circulation, when exit is through biliary route.
- triol metabolite of pravastatin [endoplasmic reticulum] ⇌ triol metabolite of pravastatin [cytosol]. TRIPVSitr, no gene assigned.
- H2O [cytosol] + ATP [cytosol] + triol metabolite of pravastatin [cytosol] → H+ [cytosol] + ADP [cytosol] + Orthophosphate [cytosol] + triol metabolite of pravastatin [extracellular space]. efflux of triol metabolite of pravastatin into bile, encoded by ABCC2 or ABCG2 or ABCB11. PMID 16714062, 17177112. in contrast to the transporters for exit into hepatic vein not being identified, biliary transporters has been characterized. MRP2, BCRP & BSEP are involved in pravastatin & its metabolites transport into bile.
- triol metabolite of pravastatin [cytosol] ⇌ triol metabolite of pravastatin [extracellular space]. exit of triol metabolite of pravastatin into hepatic vein, no gene assigned. PMID 1680649, 11192473, 9804052, 16714062, 18563955. 12 different pravastatin metabolites has been detected in urine in case of humans, after oral administration of pravastatin. However, for this statin, both urine ; biliary excretion exists. Additionally, pravastatin undergoes extensive enterohepatic circulation, when exit is through biliary route.
- H2O [cytosol] + ATP [cytosol] + pitavastatin [cytosol] → H+ [cytosol] + ADP [cytosol] + Orthophosphate [cytosol] + pitavastatin [extracellular space]. efflux of pitavastatin by BCRP from the enterocytes into lumen, encoded by ABCG2. PMID 23140240. Pitavastatin is a BCRP substrate.
- pitavastatin [cytosol] ⇌ pitavastatin [extracellular space]. efflux of pitavastatin from enterocytes into portal blood, no gene assigned. PMID 17721009, 17657716, 17086094. Among clinically available statins, pravastatin ; rosuvastatin, have been categorized as hydrophilic statins; other statins are lipophilic. Pitavastatin is lipophilic, hence, diffusion reaction is added.
- pitavastatin [cytosol] ⇌ pitavastatin [endoplasmic reticulum]. PTVSTitr, no gene assigned.
- 2 Uridine-5'-Diphosphate-Glucuronate + pitavastatin → 2 Uridine Diphosphate + pitavastatin-glucuronide in the endoplasmic reticulum. glucuronidation of pitavastatin in hepatocytes (EC 2.4.1.17), encoded by UGT1A1 or UGT1A3 or UGT2B7 or UGT1A4 or UGT1A6. PMID 12519692, 15801541, 11950779. The formation of acyl glucuronides is a major metabolic pathway for many compounds containing a carboxylic acid (Faed 1984). These acyl glucuronides can undergo hydrolysis ; are capable of reacting with protein nucleophiles to form covalent adducts (Ding et al. 1995). On the other h;, the characteristic migration of the acyl group, which occurs in ester-type glucuronides, was not observed in the metabolism of pitavastatin (Kojima et al. 1999a). These findings implied that the elimination of pitavastatin acyl glucuronides to its lactone form was rapid, indicating the covalent adducts might be n
- pitavastatin-glucuronide → 2 D-Glucuronate + pitavastatin-lactone in the endoplasmic reticulum. spontaneous conversion of glucuronide to lactone form of pitavastatin in hepatocytes, no gene assigned. PMID 12519692, 15801541, 11950779. The formation of acyl glucuronides is a major metabolic pathway for many compounds containing a carboxylic acid (Faed 1984). These acyl glucuronides can undergo hydrolysis ; are capable of reacting with protein nucleophiles to form covalent adducts (Ding et al. 1995). On the other h;, the characteristic migration of the acyl group, which occurs in ester-type glucuronides, was not observed in the metabolism of pitavastatin (Kojima et al. 1999a). These findings implied that the elimination of pitavastatin acyl glucuronides to its lactone form was rapid, indicating the covalent adducts might be n
- 2 H2O + pitavastatin-lactone → 2 H+ + pitavastatin in the endoplasmic reticulum. hydrolysis of latone to free acid form of pitavastatin in hepatocytes (EC 3.1.1.2), encoded by PON3. PMID 12519692, 15801541, 11950779. The formation of acyl glucuronides is a major metabolic pathway for many compounds containing a carboxylic acid (Faed 1984). These acyl glucuronides can undergo hydrolysis ; are capable of reacting with protein nucleophiles to form covalent adducts (Ding et al. 1995). On the other h;, the characteristic migration of the acyl group, which occurs in ester-type glucuronides, was not observed in the metabolism of pitavastatin (Kojima et al. 1999a). These findings implied that the elimination of pitavastatin acyl glucuronides to its lactone form was rapid, indicating the covalent adducts might be n
- 2 Oxygen + H+ + NADPH + pitavastatin → NADP+ + Hydrogen Peroxide + pitavastatin-M13 in the endoplasmic reticulum. oxidation of pitavastatin to pitavastatin-M13 in hepatocytes (EC 1.14.13.-, 1.14.14.1), encoded by CYP2C9 or CYP2C8. PMID 12519692, 10077432. CYP3A4 catalysed the metabolism of pitavastatin lactone ; the formation of M-3 was predominant. CYP2D6 was also capable of catalysing the formation of M-13. One oxygen addition ; replacement of water with h2o2 was done for element balance.
- pitavastatin-M13 [endoplasmic reticulum] ⇌ pitavastatin-M13 [cytosol]. PTVSTM13itr, no gene assigned.
- pitavastatin-M13 [cytosol] ⇌ pitavastatin-M13 [extracellular space]. PTVSTM13te, no gene assigned.
- Oxygen + pitavastatin → 2 H2O + pitavastatin-M3 in the endoplasmic reticulum. oxidation of pitavastatin to pitavastatin-M3 in hepatocytes (EC 1.14.13.-), encoded by CYP3A4. PMID 12519692, 10077432. CYP3A4 catalysed the metabolism of pitavastatin lactone ; the formation of M-3 was predominant. CYP2D6 was also capable of catalysing the formation of M-13. One more water molecule added to product side for element balance.
- pitavastatin-M3 [cytosol] ⇌ pitavastatin-M3 [endoplasmic reticulum]. PTVSTM3itr, no gene assigned.
- pitavastatin-lactone [endoplasmic reticulum] ⇌ pitavastatin-lactone [cytosol]. PTVSTLACitr, no gene assigned.
- pitavastatin-lactone [cytosol] ⇌ pitavastatin-lactone [extracellular space]. exit of pravastatin-lactone into hepatic vein, no gene assigned. PMID 12519692, 22356292. Following a single oral dose of pitavastatin, a mean of 15% (parent compound ; metabolites) of the dose was excreted in the urine, ; a mean of 79% of the dose was excreted in the faeces. The lactone form of pitavastatin, which can be reversibly converted to the parent drug, is found as a major metabolite in plasma following oral administration in animals ; human (Fujino et al. 1999b, Kojima et al. 1999b). This suggests that pitavastatin ; pitavastatin lactone coexist at equilibrium in blood after administration of the drug.
- 2-Oxoglutarate [cytosol] + Sodium [extracellular space] + Torasemide [extracellular space] ⇌ Sodium [cytosol] + 2-Oxoglutarate [extracellular space] + Torasemide [cytosol]. uptake of torasemide into hepatocytes via OAT1, encoded by SLC22A6. PMID 15039295, 16934049, 15592327, 10919840. OAT1 plays a major role in the renal secretion of preferentially hydrophilic organic anions such as endogenous metabolites, xenobiotics, ; drugs. Located on the basolateral side of the proximal tubule cells, it mediates the uptake of these compounds into the cells against a negative membrane potential ; in exchange for the Krebs cycle intermediate a-ketoglutarate. Consequently, it is held responsible for the nephrotoxicity of some substances like the endogenous uremic toxins, antiviral drugs, ; cephaloridines , as well as the mycotoxin ochratoxin A. Besides kidneys, OAT1 was also detected in o
- Torasemide [extracellular space] ⇌ Torasemide [cytosol]. uptake of torasemide into enterocytes via diffusion, no gene assigned. No specific intestinal transporter for Torasemide has been identified.
- Torasemide [cytosol] ⇌ Torasemide [endoplasmic reticulum]. TMDitr, no gene assigned.
- Oxygen + H+ + NADPH + Torasemide → H2O + NADP+ + Torasemide-M1 in the endoplasmic reticulum. tolyl methylhydroxylation of torasemide in hepatocytes (EC 1.14.13.-), encoded by CYP2C9. PMID 7891318, 9474471, 15592327, 16969365, 19442083. We demonstrate that CYP2C9 is solely responsible for torsemide tolyl methyihydroxylation in human liver microsomes. Torasemide undergoes extensive hepatic metabolism. Hydroxylation of the methyl group of the phenyl ring results in metabolite M1 which is further metabolised by oxidation to the carboxylic acid, metabolite M5. Renal excretion is the primary elimination pathway for the metabolite. In individuals with normal renal function, approximately 10% of the dose is excreted as M1 ; about 44% as M5, respectively. A parallel pathway to the formation of M1 is hydroxylation of the phenyl ring, 
- Oxygen + Torasemide-M1 → H2O + H+ + Torasemide-M5 in the endoplasmic reticulum. oxidation of torasemide-M1 to M5 in hepatocytes (EC 1.14.13.-), encoded by CYP2C9. PMID 7891318, 9474471, 15592327, 16969365, 19442083. We demonstrate that CYP2C9 is solely responsible for torsemide tolyl methyihydroxylation in human liver microsomes. Torasemide undergoes extensive hepatic metabolism. Hydroxylation of the methyl group of the phenyl ring results in metabolite M1 which is further metabolised by oxidation to the carboxylic acid, metabolite M5. Renal excretion is the primary elimination pathway for the metabolite. In individuals with normal renal function, approximately 10% of the dose is excreted as M1 ; about 44% as M5, respectively. A parallel pathway to the formation of M1 is hydroxylation of the phenyl ring, 
- Torasemide-M5 [cytosol] ⇌ Torasemide-M5 [endoplasmic reticulum]. TMDM5itr, no gene assigned.
- Torasemide-M1 [endoplasmic reticulum] ⇌ Torasemide-M1 [cytosol]. TMDM1itr, no gene assigned.
- Oxygen + H+ + NADPH + Torasemide → H2O + NADP+ + Torasemide-M3 in the endoplasmic reticulum. hydroxylation of torasemide to torasemide-M3 in hepatocytes, no gene assigned. PMID 7891318, 9474471, 15592327, 16969365, 19442083. We demonstrate that CYP2C9 is solely responsible for torsemide tolyl methyihydroxylation in human liver microsomes. Torasemide undergoes extensive hepatic metabolism. Hydroxylation of the methyl group of the phenyl ring results in metabolite M1 which is further metabolised by oxidation to the carboxylic acid, metabolite M5. Renal excretion is the primary elimination pathway for the metabolite. In individuals with normal renal function, approximately 10% of the dose is excreted as M1 ; about 44% as M5, respectively. A parallel pathway to the formation of M1 is hydroxylation of the phenyl ring, 
- Torasemide-M3 [cytosol] ⇌ Torasemide-M3 [endoplasmic reticulum]. TMDM3itr, no gene assigned.
- H2O [cytosol] + ATP [cytosol] + Losartan [cytosol] → H+ [cytosol] + ADP [cytosol] + Orthophosphate [cytosol] + Losartan [extracellular space]. efflux of losartan by P-gp from the enterocytes into lumen (EC 3.6.3.44), encoded by ABCB1. PMID 20103563. losartan is a P-gp substrate.
- Losartan [extracellular space] ⇌ Losartan [cytosol]. uptake of losartan via diffusion into enterocytes, no gene assigned. PMID 10725273, 18824524. diffusion reaction has been assumed since no conclusive evidence of a specific transport protein exists. Pgp has been shown to act as an efflux transporter in CaCo2 cells for losartan alone but not for its active metabolite losartan-1374. No PEPT1-specific uptake of valsartan ; losartan was found in HeLa cells.
- Losartan [cytosol] ⇌ Losartan [endoplasmic reticulum]. LSTNitr, no gene assigned.
- Oxygen + Losartan → H2O + H+ + Losartan-E3174/ losartan-M6 in the endoplasmic reticulum. oxidation of losartan to active metabolite EXP3174 (M6) in hepatocytes (EC 1.14.13.-), encoded by CYP2C9 or CYP3A4. PMID 16029066, 7736913, 1352222, 8529329, 7736926, 11408373. After oral administration, approximately 14% of a losartan dose is converted to E 3174. The E 3174 metabolite of losartan is 10- to 40-fold more potent that its parent compound ; most of the pharmacological activity of losartan relates to this metabolite. Five minor metabolites of losartan exist that exhibit much less activity than the parent compound. CYP2C9 acts at physiological concentration ,where as, CYP3A4 at supra-physiological concentration. One proton added to product side for element & charge balance.
- Uridine-5'-Diphosphate-Glucuronate + Losartan-E3174/ losartan-M6 → Uridine Diphosphate + Losartan-M4 (glucuronide derivative) in the endoplasmic reticulum. glucuronidation of losartan-M6 to losartan-M4 in hepatocytes, no gene assigned. PMID 16029066, 1352222, 18378273. Stearns et al compared the metabolism of losartan across different species. Human liver microsomes yieled 6 metabolites (i.e., M1, M2, M4, M5, M6, & M7). the amount of M7 was the highest. Alternatively, Alonen et al identified one more gluduronidated derivative, i.e., losartan-N1-glucuronide. Main glucuronidating enzymes detected in liver: UGT1A1, 1A3, 1A4, 1A7, 1A8, 1A9, 1A10, 2B7, & 2B17 (for N2-glucuronides).
- Losartan-M4 (glucuronide derivative) [cytosol] ⇌ Losartan-M4 (glucuronide derivative) [endoplasmic reticulum]. LSTNM4itr, no gene assigned.
- Losartan-E3174/ losartan-M6 [endoplasmic reticulum] ⇌ Losartan-E3174/ losartan-M6 [cytosol]. LST4EXPitr, no gene assigned.
- Uridine-5'-Diphosphate-Glucuronate + Losartan → Uridine Diphosphate + Losartan-N1-glucuronide in the endoplasmic reticulum. formation of losartan-N1-glucuronide in hepatocytes (EC 2.4.1.17), encoded by UGT1A10. PMID 18378273. UGT1A10 formed N1-glucuronide in a significant proportion in human liver.
- Losartan-N1-glucuronide [cytosol] ⇌ Losartan-N1-glucuronide [endoplasmic reticulum]. LSTN1GLUCitr, no gene assigned.
- Oxygen + H+ + NADPH + Losartan → H2O + NADP+ + Losartan-M1 in the endoplasmic reticulum. oxidation of losartan to Losartan-M1 in hepatocytes (EC 1.14.13.-), encoded by CYP2C9 or CYP3A4. PMID 16029066, 1352222, 18378273. Stearns et al compared the metabolism of losartan across different species. Human liver microsomes yieled 6 metabolites (i.e., M1, M2, M4, M5, M6, & M7). the amount of M7 was the highest. Alternatively, Alonen et al identified one more gluduronidated derivative, i.e., losartan-N1-glucuronide. In vitro ; in vivo studies on human liver suggested that losartan is mainly metabolized by CYP2C9, CYP3A4 ; CYP2C10.